MIG2 (SGD:S000003177)
Organism: Saccharomyces cerevisiae S288C
Type: Gene Ontology causal activity model

Annotated activities:
- MIG2 has DNA-binding transcription repressor activity, RNA polymerase II-specific [genetic interaction: PMID 9832517]
- MIG2 has RNA polymerase II cis-regulatory region sequence-specific DNA binding [direct assay: PMID 9832517]
- MIG2 acts in positive regulation of transcription by RNA polymerase II [mutant phenotype: PMID 9832517]
- MIG2 acts in negative regulation of transcription by RNA polymerase II (input ENA1) [mutant phenotype: PMID 9858577]
- MIG2 acts in positive regulation of filamentous growth of a population of unicellular organisms in response to starvation [genetic interaction: PMID 22904036]
- MIG2 has zinc ion binding [automatically integrated combinatorial: PMID 30358795]
Other statements:
- MIG2 (located in mitochondrion) [direct assay: PMID 22353369]
- MIG2 (located in nucleus) [direct assay: PMID 9832517]